SEED subsystem: Glycolate, glyoxylate interconversions

A scenario is the conversion of a defined substrate into a defined product. Each reaction list is pooled over the scenarios named above it and their alternative paths, so a single conversion may use only some of its reactions.

Scenarios: Glycoaldehyde to Glyoxylate (4 paths); Phosphoglycolate to Glyoxylate (4 paths)
  H2O + NAD + Glycolaldehyde => NADH + 2 H+ + Glycolate (EC 1.2.1.21)
  O2 + Glycolate => H2O2 + Glyoxalate (EC 1.1.3.15)
  NADPH + Glyoxalate + H+ => NADP + Glycolate (EC 1.1.1.26, 1.1.1.79)
  Glycolate + A <=> Glyoxalate + AH2 (EC 1.1.99.14)
  NADH + Glyoxalate + H+ => NAD + Glycolate (EC 1.1.1.26, 1.1.1.29, 1.1.99.14)
  H2O + 2-Phosphoglycolate => Phosphate + Glycolate (EC 3.1.3.18)
  NAD + Glycerate <=> NADH + H+ + Hydroxypyruvate (EC 1.1.1.26, 1.1.1.29, 1.1.1.81)
  NADP + Glycerate <=> NADPH + H+ + Hydroxypyruvate (EC 1.1.1.79, 1.1.1.81)